Reaction: H2O + Globoside <-> N-Acetylgalactosamine + N-Acetyl-D-glucosaminyl-1,3-beta-D-galactosyl-1,4-D-glucosylceramide (SABIO-RK)

Homo sapiens: beta-N-acetylhexosaminidase (EC 3.2.1.52).
  Globoside + H2O => N-Acetyl-D-glucosaminyl-1,3-beta-D-galactosyl-1,4-D-glucosylceramide + N-Acetylgalactosamine; rate law Michaelis-Menten; pH 3.8, 37 °C; Km(Globoside) 0.0004 M, concentration(Globoside) 9.28e-05 to 0.00279 M
Homo sapiens: beta-N-acetylhexosaminidase (EC 3.2.1.52), HEXB (P07686). Source: Studies on the substrate specificity of hexosaminidase A and B from liver (PMID 4346630).
  Globoside + H2O => N-Acetylgalactosamine + N-Acetyl-D-glucosaminyl-1,3-beta-D-galactosyl-1,4-D-glucosylceramide; tissue liver; rate law Michaelis-Menten; pH 3.8, 37 °C; concentration(Globoside) 9.28e-05 to 0.00279 M, Km(Globoside) 0.00012 M